Candidate Homo sapiens genes, from OCR of the figure and alias matching: MTHFR, VIT, FPGS

Caption: In (A): Interactions of methionine cycle, folate cycle, transsulfuration and methylation pathway. (1) Methionine is converted to S-adenosylmethionine (SAM) by methionine adenosyltransferase (MAT). SAM serves as methyl-donor in various cellular methylations; (2) the pathway of remethylation of Hcy to methionine by (3) folate cycle requires the presence of vitamin B12 as coenzyme of the methionine synthase reaction that transfers the one-carbon methyl group from 5-methyl-tetrahydrofolates (THF). MTHFR: methylene-tetrahydrofolate reductase; (4) in the transsulfuration pathway, Hcy reacts with serine to form cystathionine converted in cysteine with the reaction’s vitamin B6 dependent. Cysteine may be in turn be incorporated into glutathione. In (B): γ-glutamyl cycle. Glutamyl transpeptidase (GGT) transfers glutamyl aa from blood into cell where oxoproline and glutamate are formed. Thereafter folylpoly-γ-glutamate (FPGS), an ATP-dependent ligase, catalyzes the addition of a polyglutamate tail to reduced folates, one glutamate residue after the other.
Paper: Influence of Dietary Supplementation for Hyperhomocysteinemia Treatments. Alessandra Vezzoli, et al. Nutrients. 2020 Jul;12(7):1957. PMC7400212, F1
Pathway figure: In (A): Interactions of methionine cycle, folate cycle, transsulfuration and methylation pathway
